Type: complex
Organism: Homo sapiens

Targets:
- [this complex] up-regulates Cell_adhesion (phenotype) (indirect). PMID 25388208
- [this complex] up-regulates the activity of PTK2 (indirect). PMID 15688067
- [this complex] up-regulates the activity of PI3K (complex) by binding. PMID 9428518

Regulator: A6/b4 integrin
Identifier: SIGNOR-C174
Members: ITGB4, ITGA6